MNXR177211: RXN-8389.c

Reaction: a reduced two electron carrier + O-(S-hexadecanoylpantetheine-4'-phosphoryl)-L-serine residue + O2 = O-(S-9Z-hexadecenoylpantetheine-4'-phosphoryl)-L-serine residue + Acceptor + 2 H2O
Not balanced or not checked.
Compounds:
- a reduced two electron carrier (MNXM36; metacycM:Donor-H2), H4*, charge 0, SMILES [H][*]([H])([H])[H]
- O-(S-hexadecanoylpantetheine-4'-phosphoryl)-L-serine residue (MNXM728537; chebi:78483), C30H55N3O9PS*2, charge -1, SMILES [*]N[C@@H](COP(=O)([O-])OCC(C)(C)[C@@H](O)C(=O)NCCC(=O)NCCSC(=O)CCCCCCCCCCCCCCC)C([*])=O
- O2 (MNXM735438; chebi:15379), O2, charge 0, SMILES O=O
- O-(S-9Z-hexadecenoylpantetheine-4'-phosphoryl)-L-serine residue (MNXM5881; chebi:83989), C30H53N3O9PS*2, charge -1, SMILES [*]N[C@@H](COP(=O)([O-])OCC(C)(C)[C@@H](O)C(=O)NCCC(=O)NCCSC(=O)CCCCCCC/C=C\CCCCCC)C([*])=O
- Acceptor (MNXM8975; keggC:C00028)
- H2O (WATER; mnx:WATER), H2O, charge 0, SMILES [H]O[H]
EC numbers: 1.14.99.-

The same reaction in each source database:
- ModelSEED rxn24883 (RXN-8389.c): O2 + Palmitoyl-ACP + Donor-H2 = 2 H2O + Acceptor + Palmitoleoyl-ACPs
- ModelSEED rxn24884 (RXN-8389.d): O2 + Palmitoyl-ACP + Donor-H2 = 2 H2O + Acceptor + Palmitoleoyl-ACPs
